Automatic matches of the figure's words to Homo sapiens gene names (unchecked): UGP2

Caption: Model of OsLecRK5 regulation in the callose synthesis pathway. OsLecRK5 proteins dimerize in response to a currently unidentified ligand and are activated by autophosphorylation. Active OsLecRK5 then phosphorylates UGP1 to enhance its activity in callose synthesis.
Paper: Rice LecRK5 phosphorylates a UGPase to regulate callose biosynthesis during pollen development. Bin Wang, et al. J Exp Bot. 2020 Jul 6;71(14):4033-4041. PMC7475243, F7
Pathway figure: OsLecRK5 regulation in the callose synthesis pathway
